Organism: Homo sapiens
Source: DisGeNet, disease

Members (99):
- ABAT, ABCC2, ACAT1, ACHE, ADORA2A, ADRA1B, AGT, ALAD, ALPL, APEX1, APOE, ATP7A, BCHE, BDNF, CAT, CCK, CDKL5, CHAT, CHRM1, CHRNA3, CHRNA4, CHRNA5, CHRNA7, CHRNB4, CLU, CNNM2, CNR1, CRH, CYP11A1, DRD1, DRD2, DRD3, FAAH, FGF2, FOS, FOXG1, GABRA5, GAD2, GAMT, GHRL, GNB3, GRIK1, HCN1, HTR1A, HTR1B, IDH2, IFNB1, IL1B, IL6, IMPA1
- INS, KCNA2, KCNJ11, KCNQ2, LEP, LETM1, MECP2, MIB1, MPDZ, MT3, NGF, NGFR, NOS1, NOS2, NPY, NRP2, OPRK1, OPRM1, OXT, PAM, PDYN, PIGM, PLPPR1, PNKP, POLG, POMC, PRKCD, PTGS2, PVALB, RBFOX1, REST, SIGMAR1, SLC12A5, SLC17A7, SLC1A1, SLC2A1, SLC30A1, SLC6A1, SLC6A2, SLC8A1, SLC8A3, SOD2, SST, SSTR2, SYN2, TCF4, TRH, TSC1, TSC2

Category: Nonepileptic Seizures